ATR-ATRIP (ATR-ATRIP [nucleoplasm])
Signalling relations curated in SPIKE. Organism: Homo sapiens.
Generated from Reactome ATR_ATRIP__nucleoplasm_1 Mol Cell. 2007 Dec 14;28(5):739-45.The DNA damage response: ten years after. Harper JW, Elledge SJ.

- Complex with members: ATR, ATRIP
- Upstream: TOPBP1 activates (+) ATR-ATRIP by physical interaction, acting on ATRIP [Mordes 2008, PMID 18769153]
- Upstream: MUTL-alpha activates (+) ATR-ATRIP by physical interaction, acting on ATRIP [Yoshioka 2006, PMID 16713580]
- Upstream: RPA1 activates (+) ATR-ATRIP by physical interaction, acting on ATRIP [Ball 2005, PMID 15743907]
- Downstream: ATR-ATRIP activates (+) RAD17 by phosphorylation [Yang 2003, PMID 12919958]
- Interacts with: CINP (IP) [PMID 19889979]; MCM7 (IP) [PMID 15210935]